Pyridoxine 5'-phosphate biosynthesis in Vibrio atlanticus (strain LGP32) (Vibrio splendidus (strain Mel32))

Class: Cofactor biosynthesis

Sub-pathway: pyridoxine 5'-phosphate from D-erythrose 4-phosphate
Step 2 of 5: Erythronate-4-phosphate dehydrogenase, gene pdxB (VS_0900), UniProt B7VL81, EC 1.1.1.290
  4-phospho-D-erythronate + NAD(+) = (R)-3-hydroxy-2-oxo-4-phosphooxybutanoate + NADH + H(+) [RHEA:18829]
  Location: Cytoplasm
  Function: Catalyzes the oxidation of erythronate-4-phosphate to 3-hydroxy-2-oxo-4-phosphonooxybutanoate.
  Evidence for the pathway: by sequence model
